mmu-miR-5128
Mus musculus, miRTarBase

Content: experimentally tested microRNA to target interactions; genes are those of the organism named

Weak evidence from HITS-CLIP, PMID 21258322 (2):
Ctla2a, Tspan13

Weak evidence from HITS-CLIP, PMID 23142080 (5):
- Zfp953 (zinc finger protein 953)
- Eif2ak2 (eukaryotic translation initiation factor 2-alpha kinase 2)
- Raph1 (Ras association (RalGDS/AF-6) and pleckstrin homology domains 1)
- Rbm4b (RNA binding motif protein 4B)
- Stc1 (stanniocalcin 1)

Weak evidence from HITS-CLIP, PMID 23597149 (1):
- Gjc3 (gap junction protein, gamma 3)

Weak evidence from HITS-CLIP, PMID 25083871 (2):
Gpc4, Rpp14
